Equation: IMP + H2O = hypoxanthine + D-ribose 5-phosphate
Participants:
- IMP [IMP(2−)]: CHEBI:58053; formula C10H11N4O8P, charge -2; SMILES O=c1[nH]cnc2c1ncn2[C@@H]1O[C@H](COP(=O)([O-])[O-])[C@@H](O)[C@H]1O
- H2O [water]: CHEBI:15377; formula H2O, charge 0; SMILES O
- hypoxanthine: CHEBI:17368; formula C5H4N4O, charge 0; SMILES O=c1[nH]cnc2nc[nH]c12
- D-ribose 5-phosphate [D-ribofuranose 5-phosphate(2−)]: CHEBI:78346; formula C5H9O8P, charge -2; SMILES O=P([O-])([O-])OC[C@H]1OC(O)[C@H](O)[C@@H]1O
Reaction SMILES (left to right): O=C1NC=NC2=C1N=CN2[C@@H]1O[C@H](COP(=O)([O-])[O-])[C@@H](O)[C@H]1O.[H]O[H]>>O=C1NC=NC2=C1N/C=N\2.O=P([O-])([O-])OC[C@H]1OC(O)[C@H](O)[C@@H]1O
Status: approved, chemically balanced.

Enzymes curated in Swiss-Prot (4 proteins, 4 organisms):
- Escherichia coli (strain K12): ppnN (P0ADR8; experimental; PMID:27941785)
- Escherichia coli O157:H7: ppnN (P0ADS0; by similarity)
- Escherichia coli O6:H1 (strain CFT073 / ATCC 700928 / UPEC): ppnN (P0ADR9; by similarity)
- Shigella flexneri: ppnN (P0ADS1; by similarity)

Literature: PMID:27941785

Enzyme classification: EC 3.2.2.12, inosinate nucleosidase
Gene Ontology function: GO:0047723 inosinate nucleosidase activity
Cross-references: MetaCyc INOSINATE-NUCLEOSIDASE-RXN; KEGG R01128
Rhea entry RHEA:20469.
